One subsystem of Human-GEM, a genome-scale metabolic model of Homo sapiens: 4012 reactions and 533 genes (part 15 of 22).

reaction | equation | compartment | EC | gene rule | PMID
transport of physeteric acid (lysosome to cytosol) | physeteric acid [lysosome] => physeteric acid [cytosol] | several | - | - | -
transport of physeteric acid (cytosol to extracellular) | ATP [cytosol] + H2O [cytosol] + physeteric acid [cytosol] => ADP [cytosol] + H+ [cytosol] + physeteric acid [extracellular] + Pi [cytosol] | several | - | ABCA1 | -
transport of physeteric acid (extracellular to cytosol) | physeteric acid [extracellular] => physeteric acid [cytosol] | several | - | SLC27A6 or FABP3 or SLC27A1 or CD36 or SLC27A3 or FABP2 or FABP1 or FABP7 or FABP5 or SLC27A4 or FABP6 or FABP4 or FABP12 or FABP9 | -
transport of stearate (lysosome to cytosol) | stearate [lysosome] => stearate [cytosol] | several | - | - | -
transport of stearate (cytosol to extracellular) | ATP [cytosol] + H2O [cytosol] + stearate [cytosol] => ADP [cytosol] + H+ [cytosol] + Pi [cytosol] + stearate [extracellular] | several | - | ABCA1 | 16858612
transport of stearate (extracellular to cytosol) | stearate [extracellular] => stearate [cytosol] | several | - | SLC27A6 or FABP3 or SLC27A1 or CD36 or SLC27A3 or FABP2 or FABP1 or FABP7 or FABP5 or SLC27A4 or FABP6 or FABP4 or FABP12 or FABP9 | 12883891, 12856180, 11023036, 1554704, 18021224, 4553030, 793184, 8725559, 8781017, 12739169
transport of stearate (extracellular to cytosol) | Na+ [extracellular] + stearate [extracellular] => Na+ [cytosol] + stearate [cytosol] | several | - | SLC27A1 or SLC27A3 or SLC27A4 | -
Uptake of Octadecanoate (N-C18:0) | ATP [cytosol] + CoA [cytosol] + stearate [extracellular] => AMP [cytosol] + PPi [cytosol] + stearoyl-CoA [cytosol] | several | 6.2.1.3 | - | 10518211, 20086080, 12856180, 26635907
Fatty Acid Intracellular Transport | stearoyl-CoA [cytosol] <=> stearoyl-CoA [peroxisome] | several | - | - | -
transport of stearoyl-CoA from cytosol to peroxisomes | ATP [cytosol] + H2O [cytosol] + stearoyl-CoA [cytosol] => ADP [cytosol] + H+ [cytosol] + Pi [cytosol] + stearoyl-CoA [peroxisome] | several | - | ABCD1 | 10856709, 9063439, 11257506
transport of stearidonic acid (lysosome to cytosol) | stearidonic acid [lysosome] => stearidonic acid [cytosol] | several | - | SLC27A5 | -
transport of stearidonic acid (cytosol to extracellular) | ATP [cytosol] + H2O [cytosol] + stearidonic acid [cytosol] => ADP [cytosol] + H+ [cytosol] + Pi [cytosol] + stearidonic acid [extracellular] | several | - | - | -
transport of stearidonic acid (extracellular to cytosol) | stearidonic acid [extracellular] => stearidonic acid [cytosol] | several | - | SLC27A6 or FABP3 or SLC27A1 or CD36 or SLC27A3 or FABP2 or FABP1 or FABP7 or FABP5 or SLC27A4 or FABP6 or FABP4 or FABP12 or FABP9 | -
transport of tricosanoic acid (lysosome to cytosol) | tricosanoic acid [lysosome] => tricosanoic acid [cytosol] | several | - | - | -
transport of tricosanoic acid (cytosol to extracellular) | ATP [cytosol] + H2O [cytosol] + tricosanoic acid [cytosol] => ADP [cytosol] + H+ [cytosol] + Pi [cytosol] + tricosanoic acid [extracellular] | several | - | ABCA1 | -
transport of tricosanoic acid (extracellular to cytosol) | tricosanoic acid [extracellular] => tricosanoic acid [cytosol] | several | - | SLC27A6 or FABP3 or SLC27A1 or CD36 or SLC27A3 or FABP2 or FABP1 or FABP7 or FABP5 or SLC27A4 or FABP6 or FABP4 or FABP12 or FABP9 | -
transport of tridecylic acid (lysosome to cytosol) | tridecylic acid [lysosome] => tridecylic acid [cytosol] | several | - | - | -
transport of tridecylic acid (cytosol to extracellular) | ATP [cytosol] + H2O [cytosol] + tridecylic acid [cytosol] => ADP [cytosol] + H+ [cytosol] + Pi [cytosol] + tridecylic acid [extracellular] | several | - | ABCA1 | -
transport of tridecylic acid (extracellular to cytosol) | tridecylic acid [extracellular] => tridecylic acid [cytosol] | several | - | SLC27A6 or FABP3 or SLC27A1 or CD36 or SLC27A3 or FABP2 or FABP1 or FABP7 or FABP5 or SLC27A4 or FABP6 or FABP4 or FABP12 or FABP9 | -
transport of ximenic acid (lysosome to cytosol) | ximenic acid [lysosome] => ximenic acid [cytosol] | several | - | - | -
transport of ximenic acid (cytosol to extracellular) | ATP [cytosol] + H2O [cytosol] + ximenic acid [cytosol] => ADP [cytosol] + H+ [cytosol] + Pi [cytosol] + ximenic acid [extracellular] | several | - | - | -
transport of ximenic acid (extracellular to cytosol) | ximenic acid [extracellular] => ximenic acid [cytosol] | several | - | SLC27A6 or FABP3 or SLC27A1 or CD36 or SLC27A3 or FABP2 or FABP1 or FABP7 or FABP5 or SLC27A4 or FABP6 or FABP4 or FABP12 or FABP9 | -
transport of CDP-ethanolamine (cytosol to Golgi apparatus) | CDP-ethanolamine [cytosol] <=> CDP-ethanolamine [Golgi apparatus] | several | - | - | -
transport of CMP (cytosol to Golgi apparatus) | CMP [cytosol] <=> CMP [Golgi apparatus] | several | - | - | -
transport of ceramide pool (cytosol to Golgi apparatus) | ceramide pool [cytosol] => ceramide pool [Golgi apparatus] | several | - | CERT1 | -
transport of CoA (cytosol to Golgi apparatus) | CoA [cytosol] <=> CoA [Golgi apparatus] | several | - | - | -
transport of H2O (cytosol to Golgi apparatus) | H2O [cytosol] <=> H2O [Golgi apparatus] | several | - | - | -
transport of O2 (cytosol to Golgi apparatus) | O2 [cytosol] <=> O2 [Golgi apparatus] | several | - | - | -
transport of disialyl-T antigen (Golgi apparatus to cytosol) | disialyl-T antigen [Golgi apparatus] => disialyl-T antigen [cytosol] | several | - | - | -
transport of disialyl-T antigen (cytosol to extracellular) | disialyl-T antigen [cytosol] <=> disialyl-T antigen [extracellular] | several | - | - | -
transport of PI pool (cytosol to Golgi apparatus) | PI pool [cytosol] <=> PI pool [Golgi apparatus] | several | - | - | -
transport of ATP (cytosol to Golgi apparatus) | ATP [cytosol] <=> ATP [Golgi apparatus] | several | - | ARCN1 or COPE or COPG2 or COPG1 | -
transport of Xyl-L-Ser-[protein] (endoplasmic reticulum to Golgi apparatus) | Xyl-L-Ser-[protein] [endoplasmic reticulum] => Xyl-L-Ser-[protein] [Golgi apparatus] | several | - | - | -
transport of [protein]-L-serine (cytosol to Golgi apparatus) | [protein]-L-serine [cytosol] <=> [protein]-L-serine [Golgi apparatus] | several | - | - | -
transport of UDP-N-acetylglucosamine (cytosol to Golgi apparatus) | UDP-N-acetylglucosamine [cytosol] => UDP-N-acetylglucosamine [Golgi apparatus] | several | - | - | -
transport of sialyl-Tn antigen (Golgi apparatus to cytosol) | sialyl-Tn antigen [Golgi apparatus] => sialyl-Tn antigen [cytosol] | several | - | - | -
transport of sialyl-Tn antigen (cytosol to extracellular) | sialyl-Tn antigen [cytosol] <=> sialyl-Tn antigen [extracellular] | several | - | - | -
transport of CMP (Golgi apparatus to cytosol) and CMP-N-acetylneuraminate (cytosol to Golgi apparatus) | CMP [Golgi apparatus] + CMP-N-acetylneuraminate [cytosol] <=> CMP [cytosol] + CMP-N-acetylneuraminate [Golgi apparatus] | several | - | SLC35A1 | -
transport of H+ (cytosol to Golgi apparatus) and K+ (Golgi apparatus to cytosol) | H+ [cytosol] + K+ [Golgi apparatus] <=> H+ [Golgi apparatus] + K+ [cytosol] | several | - | SLC9A7 | -
transport of H+ (cytosol to Golgi apparatus) and Na+ (Golgi apparatus to cytosol) | H+ [cytosol] + Na+ [Golgi apparatus] <=> H+ [Golgi apparatus] + Na+ [cytosol] | several | - | SLC9A7 or SLC9A8 | -
transport of PAPS (cytosol to Golgi apparatus) | PAPS [cytosol] <=> PAPS [Golgi apparatus] | several | - | SLC35B2 | -
transport of GDP and H+ (cytosol to Golgi apparatus) | GDP [cytosol] + H+ [cytosol] <=> GDP [Golgi apparatus] + H+ [Golgi apparatus] | several | - | KPNA6 or XPO7 or XPO6 | -
transport of H+ (cytosol to Golgi apparatus) | H+ [cytosol] <=> H+ [Golgi apparatus] | several | - | - | -
transport of cGMP (cytosol to Golgi apparatus) | cGMP [cytosol] <=> cGMP [Golgi apparatus] | several | - | - | -
transport of cAMP (cytosol to Golgi apparatus) | cAMP [cytosol] <=> cAMP [Golgi apparatus] | several | - | - | -
transport of gal-glcnac-gal-globoside (cytosol to Golgi apparatus) | gal-glcnac-gal-globoside [cytosol] <=> gal-glcnac-gal-globoside [Golgi apparatus] | several | - | - | -
transport of sialyl(1,3)-sialyl(2,6)-galactosylgloboside (cytosol to Golgi apparatus) | sialyl(1,3)-sialyl(2,6)-galactosylgloboside [cytosol] <=> sialyl(1,3)-sialyl(2,6)-galactosylgloboside [Golgi apparatus] | several | - | - | -
transport of sialyl(2,3)-sialyl(2,6)-galactosylgloboside (cytosol to Golgi apparatus) | sialyl(2,3)-sialyl(2,6)-galactosylgloboside [cytosol] <=> sialyl(2,3)-sialyl(2,6)-galactosylgloboside [Golgi apparatus] | several | - | - | -
transport of disialylgalactosylgloboside (cytosol to Golgi apparatus) | disialylgalactosylgloboside [cytosol] <=> disialylgalactosylgloboside [Golgi apparatus] | several | - | - | -
transport of alpha-GalNAc-globoside (cytosol to Golgi apparatus) | alpha-GalNAc-globoside [cytosol] <=> alpha-GalNAc-globoside [Golgi apparatus] | several | - | - | -
transport of D-galactosyl-N-acylsphingosine (cytosol to Golgi apparatus) | D-galactosyl-N-acylsphingosine [cytosol] <=> D-galactosyl-N-acylsphingosine [Golgi apparatus] | several | - | - | -
transport of sulfatide galactocerebroside (cytosol to Golgi apparatus) | sulfatide galactocerebroside [cytosol] <=> sulfatide galactocerebroside [Golgi apparatus] | several | - | - | -
transport of digalactosylceramidesulfate (cytosol to Golgi apparatus) | digalactosylceramidesulfate [cytosol] <=> digalactosylceramidesulfate [Golgi apparatus] | several | - | - | -
transport of digalactosylceramide (cytosol to Golgi apparatus) | digalactosylceramide [cytosol] <=> digalactosylceramide [Golgi apparatus] | several | - | - | -
transport of fucosyl-galactosylgloboside (cytosol to Golgi apparatus) | fucosyl-galactosylgloboside [cytosol] <=> fucosyl-galactosylgloboside [Golgi apparatus] | several | - | - | -
transport of 9-O-acetylated-GD3 (cytosol to Golgi apparatus) | 9-O-acetylated-GD3 [cytosol] <=> 9-O-acetylated-GD3 [Golgi apparatus] | several | - | - | -
transport of 9-O-acetylated-GT3 (cytosol to Golgi apparatus) | 9-O-acetylated-GT3 [cytosol] <=> 9-O-acetylated-GT3 [Golgi apparatus] | several | - | - | -
transport of SM pool (cytosol to Golgi apparatus) | SM pool [cytosol] <=> SM pool [Golgi apparatus] | several | - | - | -
Vesicle Transport of Sphingomyelin from Golgi to Extracellular | SM pool [Golgi apparatus] => SM pool [extracellular] | several | - | - | -
Endocytosis of Sphingomyelin | ATP [lysosome] + H2O [lysosome] + SM pool [extracellular] => ADP [lysosome] + H+ [lysosome] + Pi [lysosome] + SM pool [lysosome] | several | - | - | -
transport of galgalgalthcrm heparan sulfate (cytosol to Golgi apparatus) | galgalgalthcrm heparan sulfate [cytosol] <=> galgalgalthcrm heparan sulfate [Golgi apparatus] | several | - | - | -
transport of G00043 (cytosol to Golgi apparatus) | fucacgalfucgalacglcgalgluside heparan sulfate [cytosol] <=> fucacgalfucgalacglcgalgluside heparan sulfate [Golgi apparatus] | several | - | - | -
transport of fucgalfucgalacglcgalgluside heparan sulfate (cytosol to Golgi apparatus) | fucgalfucgalacglcgalgluside heparan sulfate [cytosol] <=> fucgalfucgalacglcgalgluside heparan sulfate [Golgi apparatus] | several | - | - | -
transport of glycolipid (cytosol to Golgi apparatus) | Leb Glycolipid [cytosol] <=> Leb Glycolipid [Golgi apparatus] | several | - | - | -
transport of galfuc12gal14acglcgalgluside heparan sulfate (cytosol to Golgi apparatus) | galfuc12gal14acglcgalgluside heparan sulfate [cytosol] <=> galfuc12gal14acglcgalgluside heparan sulfate [Golgi apparatus] | several | - | - | -
transport of type III A glycolipid (cytosol to Golgi apparatus) | type III A glycolipid [cytosol] <=> type III A glycolipid [Golgi apparatus] | several | - | - | -
transport of type IIIAb (cytosol to Golgi apparatus) | type IIIAb [cytosol] <=> type IIIAb [Golgi apparatus] | several | - | - | -
transport of G00083 (cytosol to Golgi apparatus) | G00083 [cytosol] <=> G00083 [Golgi apparatus] | several | - | - | -
transport of galgalfucfucgalacglcgalacglcgal14acglcgalgluside heparan sulfate (cytosol to Golgi apparatus) | galgalfucfucgalacglcgalacglcgal14acglcgalgluside heparan sulfate [cytosol] <=> galgalfucfucgalacglcgalacglcgal14acglcgalgluside heparan sulfate [Golgi apparatus] | several | - | - | -
transport of fucfucfucgalacglc13galacglcgal14acglcgalgluside heparan sulfate (cytosol to Golgi apparatus) | fucfucfucgalacglc13galacglcgal14acglcgalgluside heparan sulfate [cytosol] <=> fucfucfucgalacglc13galacglcgal14acglcgalgluside heparan sulfate [Golgi apparatus] | several | - | - | -
transport of fucfuc132galacglcgal14acglcgalgluside heparan sulfate (cytosol to Golgi apparatus) | fucfuc132galacglcgal14acglcgalgluside heparan sulfate [cytosol] <=> fucfuc132galacglcgal14acglcgalgluside heparan sulfate [Golgi apparatus] | several | - | - | -
transport of fucfucfucgalacglcgal14acglcgalgluside heparan sulfate (cytosol to Golgi apparatus) | fucfucfucgalacglcgal14acglcgalgluside heparan sulfate [cytosol] <=> fucfucfucgalacglcgal14acglcgalgluside heparan sulfate [Golgi apparatus] | several | - | - | -
transport of IV3Neu5Ac,III4Fuc-Lc4Cer (cytosol to Golgi apparatus) | IV3Neu5Ac,III4Fuc-Lc4Cer [cytosol] <=> IV3Neu5Ac,III4Fuc-Lc4Cer [Golgi apparatus] | several | - | - | -
transport of lacto-N-fucopentaosyl-III-ceramide (cytosol to Golgi apparatus) | lacto-N-fucopentaosyl-III-ceramide [cytosol] <=> lacto-N-fucopentaosyl-III-ceramide [Golgi apparatus] | several | - | - | -
transport of 3,8-LD1 (cytosol to Golgi apparatus) | 3,8-LD1 [cytosol] <=> 3,8-LD1 [Golgi apparatus] | several | - | - | -
transport of III3Fuc-nLc6Cer (cytosol to Golgi apparatus) | III3Fuc-nLc6Cer [cytosol] <=> III3Fuc-nLc6Cer [Golgi apparatus] | several | - | - | -
transport of VI3NeuAc-nLc6Cer (cytosol to Golgi apparatus) | VI3NeuAc-nLc6Cer [cytosol] <=> VI3NeuAc-nLc6Cer [Golgi apparatus] | several | - | - | -
transport of CO2 (cytosol to Golgi apparatus) | CO2 [cytosol] <=> CO2 [Golgi apparatus] | several | - | - | -
transport of PAP (Golgi apparatus to cytosol) | PAP [Golgi apparatus] => PAP [cytosol] | several | - | - | -
transport of Pi (Golgi apparatus to cytosol) | Pi [Golgi apparatus] => Pi [cytosol] | several | - | - | -
transport of UDP-galactose (cytosol to Golgi apparatus) | UDP-galactose [cytosol] => UDP-galactose [Golgi apparatus] | several | - | - | -
transport of IV3NeuAc,III3Fuc-nLc4Cer (cytosol to Golgi apparatus) | IV3NeuAc,III3Fuc-nLc4Cer [cytosol] <=> IV3NeuAc,III3Fuc-nLc4Cer [Golgi apparatus] | several | - | - | -
transport of GD1beta (cytosol to Golgi apparatus) | GD1beta [cytosol] <=> GD1beta [Golgi apparatus] | several | - | - | -
transport of GD1c (cytosol to Golgi apparatus) | GD1c [cytosol] <=> GD1c [Golgi apparatus] | several | - | - | -
transport of GP1calpha (cytosol to Golgi apparatus) | GP1calpha [cytosol] <=> GP1calpha [Golgi apparatus] | several | - | - | -
transport of GP1c (cytosol to Golgi apparatus) | GP1c [cytosol] <=> GP1c [Golgi apparatus] | several | - | - | -
transport of GQ1balpha (cytosol to Golgi apparatus) | GQ1balpha [cytosol] <=> GQ1balpha [Golgi apparatus] | several | - | - | -
transport of GQ1b (cytosol to Golgi apparatus) | GQ1b [cytosol] <=> GQ1b [Golgi apparatus] | several | - | - | -
transport of GT1a (cytosol to Golgi apparatus) | GT1a [cytosol] <=> GT1a [Golgi apparatus] | several | - | - | -
transport of mannose (Golgi apparatus to cytosol) | mannose [Golgi apparatus] => mannose [cytosol] | several | - | - | -
transport of 1,2-diacylglycerol-LD-TAG pool (Golgi apparatus to cytosol) | 1,2-diacylglycerol-LD-TAG pool [Golgi apparatus] => 1,2-diacylglycerol-LD-TAG pool [cytosol] | several | - | - | -
transport of AMP (Golgi apparatus to cytosol) | AMP [Golgi apparatus] <=> AMP [cytosol] | several | - | - | -
transport of phosphatidate-LD-PC pool (Golgi apparatus to cytosol) | phosphatidate-LD-PC pool [Golgi apparatus] => phosphatidate-LD-PC pool [cytosol] | several | - | - | -
phosphatidate-LD-PC pool transport(Cytosol to Mitochondria) | phosphatidate-LD-PC pool [cytosol] <=> phosphatidate-LD-PC pool [mitochondria] | several | - | - | -
transport of n5m2masn (Golgi apparatus to cytosol) | n5m2masn [Golgi apparatus] <=> n5m2masn [cytosol] | several | - | - | -
transport of n5m2masn (cytosol to extracellular) | n5m2masn [cytosol] <=> n5m2masn [extracellular] | several | - | - | -
transport of glcnac-alpha-1,4-core 2 (Golgi apparatus to cytosol) | glcnac-alpha-1,4-core 2 [Golgi apparatus] <=> glcnac-alpha-1,4-core 2 [cytosol] | several | - | - | -
transport of glcnac-alpha-1,4-core 2 (cytosol to extracellular) | glcnac-alpha-1,4-core 2 [cytosol] <=> glcnac-alpha-1,4-core 2 [extracellular] | several | - | - | -
transport of core 5 (Golgi apparatus to cytosol) | core 5 [Golgi apparatus] <=> core 5 [cytosol] | several | - | - | -
transport of core 5 (cytosol to extracellular) | core 5 [cytosol] <=> core 5 [extracellular] | several | - | - | -
transport of core 7 (Golgi apparatus to cytosol) | core 7 [Golgi apparatus] <=> core 7 [cytosol] | several | - | - | -
transport of core 7 (cytosol to extracellular) | core 7 [cytosol] <=> core 7 [extracellular] | several | - | - | -
transport of core 8 (Golgi apparatus to cytosol) | core 8 [Golgi apparatus] <=> core 8 [cytosol] | several | - | - | -
transport of core 8 (cytosol to extracellular) | core 8 [cytosol] <=> core 8 [extracellular] | several | - | - | -
transport of G00032 (Golgi apparatus to extracellular) | G00032 [Golgi apparatus] => G00032 [extracellular] | several | - | - | -
transport of G00022 (Golgi apparatus to extracellular) | G00022 [Golgi apparatus] => G00022 [extracellular] | several | - | - | -
transport of D-glucitol (cytosol to Golgi apparatus) | D-glucitol [cytosol] <=> D-glucitol [Golgi apparatus] | several | - | ARCN1 or COPE or COPG2 or COPG1 | -
transport of (alpha-D-mannosyl)8-beta-D-mannosyl-diacetylchitobiosyl-L-asparagine (protein) (endoplasmic reticulum to Golgi apparatus) | (alpha-D-mannosyl)8-beta-D-mannosyl-diacetylchitobiosyl-L-asparagine (protein) [endoplasmic reticulum] => (alpha-D-mannosyl)8-beta-D-mannosyl-diacetylchitobiosyl-L-asparagine (protein) [Golgi apparatus] | several | - | - | -
transport of 5beta-cholestan-3alpha,7alpha,12alpha-triol (cytosol to endoplasmic reticulum) | 5beta-cholestan-3alpha,7alpha,12alpha-triol [cytosol] <=> 5beta-cholestan-3alpha,7alpha,12alpha-triol [endoplasmic reticulum] | several | - | - | -
transport of ceramide pool (cytosol to endoplasmic reticulum) | ceramide pool [cytosol] <=> ceramide pool [endoplasmic reticulum] | several | - | CERT1 or VAPB or CSNK1G2 or PPM1L or PRKD1 | 10856719
transport of glucosylceramide pool (cytosol to endoplasmic reticulum) | glucosylceramide pool [cytosol] => glucosylceramide pool [endoplasmic reticulum] | several | - | CERT1 | 10856719
transport of GSH (cytosol to endoplasmic reticulum) | GSH [cytosol] <=> GSH [endoplasmic reticulum] | several | - | - | -
transport of 5-oxo-6-trans-LTB4 (cytosol to endoplasmic reticulum) | 5-oxo-6-trans-LTB4 [cytosol] <=> 5-oxo-6-trans-LTB4 [endoplasmic reticulum] | several | - | - | -
transport of 5-oxo-(6E)-12-epi-LTB4 (cytosol to endoplasmic reticulum) | 5-oxo-(6E)-12-epi-LTB4 [cytosol] <=> 5-oxo-(6E)-12-epi-LTB4 [endoplasmic reticulum] | several | - | - | -
transport of 10,11-dihydro-20-trihydroxy-LTB4 (endoplasmic reticulum to cytosol) | 10,11-dihydro-20-trihydroxy-LTB4 [endoplasmic reticulum] => 10,11-dihydro-20-trihydroxy-LTB4 [cytosol] | several | - | - | -
transport of 20-CoA-20-oxo-LTB4 (cytosol to endoplasmic reticulum) | 20-CoA-20-oxo-LTB4 [cytosol] <=> 20-CoA-20-oxo-LTB4 [endoplasmic reticulum] | several | - | - | -
transport of 10,11-dihydro-LTB4-CoA (cytosol to endoplasmic reticulum) | 10,11-dihydro-LTB4-CoA [cytosol] => 10,11-dihydro-LTB4-CoA [endoplasmic reticulum] | several | - | - | -
transport of pregnenolone (cytosol to endoplasmic reticulum) | pregnenolone [cytosol] <=> pregnenolone [endoplasmic reticulum] | several | - | - | -
transport of cortisol (cytosol to endoplasmic reticulum) | cortisol [cytosol] <=> cortisol [endoplasmic reticulum] | several | - | - | -
transport of estrone (cytosol to endoplasmic reticulum) | estrone [cytosol] <=> estrone [endoplasmic reticulum] | several | - | - | -
transport of estrone-2,3-quinone (cytosol to endoplasmic reticulum) | estrone-2,3-quinone [cytosol] <=> estrone-2,3-quinone [endoplasmic reticulum] | several | - | - | -
transport of estrone-3,4-quinone (cytosol to endoplasmic reticulum) | estrone-3,4-quinone [cytosol] <=> estrone-3,4-quinone [endoplasmic reticulum] | several | - | - | -
transport of 17beta-estradiol-3,4-quinone (cytosol to endoplasmic reticulum) | 17beta-estradiol-3,4-quinone [cytosol] <=> 17beta-estradiol-3,4-quinone [endoplasmic reticulum] | several | - | - | -
transport of 17beta-estradiol-2,3-quinone (cytosol to endoplasmic reticulum) | 17beta-estradiol-2,3-quinone [cytosol] <=> 17beta-estradiol-2,3-quinone [endoplasmic reticulum] | several | - | - | -
transport of leukotriene B5 (cytosol to endoplasmic reticulum) | leukotriene B5 [cytosol] <=> leukotriene B5 [endoplasmic reticulum] | several | - | - | -
transport of 6-phospho-D-gluconate (cytosol to endoplasmic reticulum) | 6-phospho-D-gluconate [cytosol] <=> 6-phospho-D-gluconate [endoplasmic reticulum] | several | - | - | -
transport of AMP (cytosol to endoplasmic reticulum) and ATP (endoplasmic reticulum to cytosol) | AMP [cytosol] + ATP [endoplasmic reticulum] <=> AMP [endoplasmic reticulum] + ATP [cytosol] | several | - | - | 14598172, 18406340, 9759482
transport of glucose-6-phosphate (cytosol to endoplasmic reticulum) | glucose-6-phosphate [cytosol] <=> glucose-6-phosphate [endoplasmic reticulum] | several | - | SLC37A4 | 11879177, 12062448
transport of ribose-5-phosphate (cytosol to endoplasmic reticulum) | ribose-5-phosphate [cytosol] <=> ribose-5-phosphate [endoplasmic reticulum] | several | - | - | -
transport of ribulose-5-phosphate (cytosol to endoplasmic reticulum) | ribulose-5-phosphate [cytosol] <=> ribulose-5-phosphate [endoplasmic reticulum] | several | - | - | 16756494
transport of H2O (cytosol to endoplasmic reticulum) | H2O [cytosol] <=> H2O [endoplasmic reticulum] | several | - | - | 3888072, 4684694
transport of O2 (cytosol to endoplasmic reticulum) | O2 [cytosol] <=> O2 [endoplasmic reticulum] | several | - | - | -
ATP:ADP phosphatransferase | ADP [endoplasmic reticulum] + ATP [cytosol] => ADP [cytosol] + ATP [endoplasmic reticulum] | several | - | NME3 or NME4 or NME7 or AK9 or NME6 or NME1 or NME2 | 1459, 18406340, 8132483, 14598172
transport of CoA (cytosol to endoplasmic reticulum) | CoA [cytosol] <=> CoA [endoplasmic reticulum] | several | - | - | 14598172
transport of CO2 (cytosol to endoplasmic reticulum) | CO2 [cytosol] <=> CO2 [endoplasmic reticulum] | several | - | - | 3888072, 911815
transport of CMP (cytosol to endoplasmic reticulum) | CMP [cytosol] <=> CMP [endoplasmic reticulum] | several | - | - | 7325681
transport of N-acetyl-D-mannosamine (endoplasmic reticulum to extracellular) | N-acetyl-D-mannosamine [endoplasmic reticulum] => N-acetyl-D-mannosamine [extracellular] | several | - | - | -
transport of apoB100 (cytosol to endoplasmic reticulum) | apoB100 [cytosol] => apoB100 [endoplasmic reticulum] | several | - | - | 12006608
transport of apoA1 (cytosol to endoplasmic reticulum) | apoA1 [cytosol] => apoA1 [endoplasmic reticulum] | several | - | - | 12006608
transport of apoC1 (cytosol to endoplasmic reticulum) | apoC1 [cytosol] => apoC1 [endoplasmic reticulum] | several | - | - | 12006608
transport of apoC2 (cytosol to endoplasmic reticulum) | apoC2 [cytosol] => apoC2 [endoplasmic reticulum] | several | - | - | 12006608
transport of apoC3 (cytosol to endoplasmic reticulum) | apoC3 [cytosol] => apoC3 [endoplasmic reticulum] | several | - | - | 12006608
transport of apoE (cytosol to endoplasmic reticulum) | apoE [cytosol] => apoE [endoplasmic reticulum] | several | - | - | 12006608
transport of VLDL (endoplasmic reticulum to extracellular) | VLDL [endoplasmic reticulum] => VLDL [extracellular] | several | - | - | -
lipoprotein lipase (VLDL) | VLDL => 10385 TAG-VLDL pool + VLDL remnant | extracellular | 3.1.1.34, 3.1.1.23 | MGLL or ABHD12 or SDC1 or ABHD6 or LPL or GPIHBP1 | -
triacylglycerol acylhydrolase | H2O + TAG-VLDL pool => 1,2-diacylglycerol-VLDL pool + fatty acid-VLDL pool | extracellular | 3.1.1.34 | LPL | -
1,2-diacyl-sn-glycerol acylhydrolase | 1,2-diacylglycerol-VLDL pool + H2O => 1-acylglycerol-VLDL pool + fatty acid-VLDL pool | extracellular | 3.1.1.34 | LPL | -
transport of 1-acylglycerol-VLDL pool (extracellular to cytosol) | 1-acylglycerol-VLDL pool [extracellular] => 1-acylglycerol-VLDL pool [cytosol] | several | - | - | -
Triacylglycerol Transport | TAG-VLDL pool [extracellular] <=> TAG-VLDL pool [cytosol] | several | - | - | -
TAG-VLDL pool transport (Cytosol to Endoplasmic reticulum) | TAG-VLDL pool [cytosol] <=> TAG-VLDL pool [endoplasmic reticulum] | several | - | - | -
transport of VLDL remnant (extracellular to lysosome) | VLDL remnant [extracellular] => VLDL remnant [lysosome] | several | - | LDLR | -
transport of H+ and Pi (cytosol to endoplasmic reticulum) | H+ [cytosol] + Pi [cytosol] <=> H+ [endoplasmic reticulum] + Pi [endoplasmic reticulum] | several | - | SLC17A7 or SLC17A3 | 8691743
transport of PPi (cytosol to endoplasmic reticulum) | PPi [cytosol] <=> PPi [endoplasmic reticulum] | several | - | - | 3031070, 6253473
transport of CDP-choline (cytosol to endoplasmic reticulum) | CDP-choline [cytosol] <=> CDP-choline [endoplasmic reticulum] | several | - | - | -
transport of glucose-6-phosphate (cytosol to endoplasmic reticulum) | glucose-6-phosphate [cytosol] + Pi [endoplasmic reticulum] => glucose-6-phosphate [endoplasmic reticulum] + Pi [cytosol] | several | - | SLC37A4 | 12811562
transport of Na+ and Pi (cytosol to endoplasmic reticulum) | Na+ [cytosol] + Pi [cytosol] <=> Na+ [endoplasmic reticulum] + Pi [endoplasmic reticulum] | several | - | - | 17466261
transport of Pi (endoplasmic reticulum to cytosol) and PPi (cytosol to endoplasmic reticulum) | Pi [endoplasmic reticulum] + PPi [cytosol] <=> Pi [cytosol] + PPi [endoplasmic reticulum] | several | - | - | 8691743
transport of alpha-tocotrienol (cytosol to endoplasmic reticulum) | alpha-tocotrienol [cytosol] <=> alpha-tocotrienol [endoplasmic reticulum] | several | - | - | -
transport of 13-carboxy-alpha-tocotrienol (endoplasmic reticulum to cytosol) | 13-carboxy-alpha-tocotrienol [endoplasmic reticulum] => 13-carboxy-alpha-tocotrienol [cytosol] | several | - | - | -
transport of 13-carboxy-alpha-tocotrienol (cytosol to mitochondria) | 13-carboxy-alpha-tocotrienol [cytosol] => 13-carboxy-alpha-tocotrienol [mitochondria] | several | - | - | -
transport of 13-carboxy-gamma-tocotrienol (endoplasmic reticulum to cytosol) | 13-carboxy-gamma-tocotrienol [endoplasmic reticulum] => 13-carboxy-gamma-tocotrienol [cytosol] | several | - | - | -
transport of 13-carboxy-gamma-tocotrienol (cytosol to mitochondria) | 13-carboxy-gamma-tocotrienol [cytosol] => 13-carboxy-gamma-tocotrienol [mitochondria] | several | - | - | -
transport of gamma-tocopherol (cytosol to endoplasmic reticulum) | gamma-tocopherol [cytosol] <=> gamma-tocopherol [endoplasmic reticulum] | several | - | - | -
transport of 13-carboxy-gamma-tocopherol (cytosol to endoplasmic reticulum) | 13-carboxy-gamma-tocopherol [cytosol] <=> 13-carboxy-gamma-tocopherol [endoplasmic reticulum] | several | - | - | -
transport of alpha-tocopherol (cytosol to endoplasmic reticulum) | alpha-tocopherol [cytosol] <=> alpha-tocopherol [endoplasmic reticulum] | several | - | - | -
transport of 13-carboxy-alpha-tocopherol (endoplasmic reticulum to cytosol) | 13-carboxy-alpha-tocopherol [endoplasmic reticulum] => 13-carboxy-alpha-tocopherol [cytosol] | several | - | - | -
transport of 13-carboxy-alpha-tocopherol (cytosol to mitochondria) | 13-carboxy-alpha-tocopherol [cytosol] => 13-carboxy-alpha-tocopherol [mitochondria] | several | - | - | -
transport of dolichyl-phosphate (endoplasmic reticulum to cytosol) | dolichyl-phosphate [endoplasmic reticulum] => dolichyl-phosphate [cytosol] | several | - | - | -
transport of dolichyl-phosphate-D-mannose (cytosol to endoplasmic reticulum) | dolichyl-phosphate-D-mannose [cytosol] => dolichyl-phosphate-D-mannose [endoplasmic reticulum] | several | - | - | -
transport of G00006 (cytosol to endoplasmic reticulum) | G00006 [cytosol] => G00006 [endoplasmic reticulum] | several | - | - | -
transport of SAM (cytosol to endoplasmic reticulum) | SAM [cytosol] <=> SAM [endoplasmic reticulum] | several | - | - | -
transport of SAH (cytosol to endoplasmic reticulum) | SAH [cytosol] <=> SAH [endoplasmic reticulum] | several | - | - | -
transport of NAD+ (endoplasmic reticulum to cytosol) | NAD+ [endoplasmic reticulum] => NAD+ [cytosol] | several | - | - | -
transport of NADH (cytosol to endoplasmic reticulum) | NADH [cytosol] => NADH [endoplasmic reticulum] | several | - | - | -
transport of NADP+ (endoplasmic reticulum to cytosol) | NADP+ [endoplasmic reticulum] => NADP+ [cytosol] | several | - | - | -
transport of NADPH (cytosol to endoplasmic reticulum) | NADPH [cytosol] => NADPH [endoplasmic reticulum] | several | - | - | -
transport of AMP (cytosol to endoplasmic reticulum) | AMP [cytosol] <=> AMP [endoplasmic reticulum] | several | - | - | -
transport of FADH2 (cytosol to endoplasmic reticulum) | FADH2 [cytosol] => FADH2 [endoplasmic reticulum] | several | - | - | -
transport of FAD (endoplasmic reticulum to cytosol) | FAD [endoplasmic reticulum] => FAD [cytosol] | several | - | - | -
transport of 11-deoxycortisol (cytosol to endoplasmic reticulum) | 11-deoxycortisol [cytosol] <=> 11-deoxycortisol [endoplasmic reticulum] | several | - | - | -
transport of 11-deoxycorticosterone (cytosol to endoplasmic reticulum) | 11-deoxycorticosterone [cytosol] <=> 11-deoxycorticosterone [endoplasmic reticulum] | several | - | - | -
transport of pregnenolone sulfate (cytosol to endoplasmic reticulum) | pregnenolone sulfate [cytosol] <=> pregnenolone sulfate [endoplasmic reticulum] | several | - | - | -
transport of dehydroepiandrosterone (cytosol to endoplasmic reticulum) | dehydroepiandrosterone [cytosol] <=> dehydroepiandrosterone [endoplasmic reticulum] | several | - | - | -
transport of testosterone (cytosol to endoplasmic reticulum) | testosterone [cytosol] <=> testosterone [endoplasmic reticulum] | several | - | - | -
transport of 6beta-hydroxytestosterone (cytosol to endoplasmic reticulum) | 6beta-hydroxytestosterone [cytosol] <=> 6beta-hydroxytestosterone [endoplasmic reticulum] | several | - | - | -
transport of estrone-glucuronide (cytosol to endoplasmic reticulum) | estrone-glucuronide [cytosol] <=> estrone-glucuronide [endoplasmic reticulum] | several | - | - | -
transport of androsterone-glucuronide (cytosol to endoplasmic reticulum) | androsterone-glucuronide [cytosol] <=> androsterone-glucuronide [endoplasmic reticulum] | several | - | - | -
transport of estradiol-17beta (cytosol to endoplasmic reticulum) | estradiol-17beta [cytosol] <=> estradiol-17beta [endoplasmic reticulum] | several | - | - | -
transport of etiocholan-3alpha-ol-17-one 3-glucuronide (cytosol to endoplasmic reticulum) | etiocholan-3alpha-ol-17-one 3-glucuronide [cytosol] <=> etiocholan-3alpha-ol-17-one 3-glucuronide [endoplasmic reticulum] | several | - | - | -
transport of estriol (cytosol to endoplasmic reticulum) | estriol [cytosol] <=> estriol [endoplasmic reticulum] | several | - | - | -
transport of 16-glucuronide-estriol (cytosol to endoplasmic reticulum) | 16-glucuronide-estriol [cytosol] <=> 16-glucuronide-estriol [endoplasmic reticulum] | several | - | - | -
transport of 5-alpha-dihydrotestosterone (cytosol to endoplasmic reticulum) | 5-alpha-dihydrotestosterone [cytosol] <=> 5-alpha-dihydrotestosterone [endoplasmic reticulum] | several | - | - | -
transport of 5alpha-dihydrotestosterone-glucuronide (cytosol to endoplasmic reticulum) | 5alpha-dihydrotestosterone-glucuronide [cytosol] <=> 5alpha-dihydrotestosterone-glucuronide [endoplasmic reticulum] | several | - | - | -
transport of N6,N6,N6-trimethyl-L-lysine (endoplasmic reticulum to cytosol) | N6,N6,N6-trimethyl-L-lysine [endoplasmic reticulum] => N6,N6,N6-trimethyl-L-lysine [cytosol] | several | - | - | -
Transport of N6, N6, N6-Trimethyl-L-Lysine, Diffusion | N6,N6,N6-trimethyl-L-lysine [cytosol] <=> N6,N6,N6-trimethyl-L-lysine [extracellular] | several | - | - | -
transport of N6,N6,N6-trimethyl-L-lysine (cytosol to mitochondria) | N6,N6,N6-trimethyl-L-lysine [cytosol] => N6,N6,N6-trimethyl-L-lysine [mitochondria] | several | - | - | -
transport of ebastine (cytosol to endoplasmic reticulum) | ebastine [cytosol] <=> ebastine [endoplasmic reticulum] | several | - | - | -
transport of hydroxylated-ebastine (cytosol to endoplasmic reticulum) | hydroxylated-ebastine [cytosol] <=> hydroxylated-ebastine [endoplasmic reticulum] | several | - | - | -
transport of sphingosine-1-phosphate (cytosol to endoplasmic reticulum) | sphingosine-1-phosphate [cytosol] <=> sphingosine-1-phosphate [endoplasmic reticulum] | several | - | - | -
transport of sphingosine (cytosol to endoplasmic reticulum) | sphingosine [cytosol] <=> sphingosine [endoplasmic reticulum] | several | - | - | -
transport of sphinganine-1-phosphate (cytosol to endoplasmic reticulum) | sphinganine-1-phosphate [cytosol] <=> sphinganine-1-phosphate [endoplasmic reticulum] | several | - | - | -
transport of L-gulono-1,4-lactone (cytosol to endoplasmic reticulum) | L-gulono-1,4-lactone [cytosol] => L-gulono-1,4-lactone [endoplasmic reticulum] | several | - | - | -
transport of D-glucurono-6,3-lactone (cytosol to endoplasmic reticulum) | D-glucurono-6,3-lactone [cytosol] <=> D-glucurono-6,3-lactone [endoplasmic reticulum] | several | - | - | -
transport of L-gulonate (endoplasmic reticulum to cytosol) | L-gulonate [endoplasmic reticulum] => L-gulonate [cytosol] | several | - | - | -
transport of acetaldehyde (cytosol to endoplasmic reticulum) | acetaldehyde [cytosol] <=> acetaldehyde [endoplasmic reticulum] | several | - | - | -
transport of glucosaminyl-acylphosphatidylinositol (cytosol to endoplasmic reticulum) | glucosaminyl-acylphosphatidylinositol [cytosol] => glucosaminyl-acylphosphatidylinositol [endoplasmic reticulum] | several | - | - | -
transport of androsterone (cytosol to endoplasmic reticulum) | androsterone [cytosol] <=> androsterone [endoplasmic reticulum] | several | - | - | -
transport of carbamoyl-phosphate (cytosol to endoplasmic reticulum) | carbamoyl-phosphate [cytosol] + Pi [cytosol] + PPi [cytosol] <=> carbamoyl-phosphate [endoplasmic reticulum] + Pi [endoplasmic reticulum] + PPi [endoplasmic reticulum] | several | - | - | -
transport of corticosterone (cytosol to endoplasmic reticulum) | corticosterone [cytosol] <=> corticosterone [endoplasmic reticulum] | several | - | - | -
transport of retinoyl-glucuronide (endoplasmic reticulum to cytosol) | retinoyl-glucuronide [endoplasmic reticulum] => retinoyl-glucuronide [cytosol] | several | - | - | -
transport of retinoyl-glucuronide (cytosol to extracellular) | retinoyl-glucuronide [cytosol] => retinoyl-glucuronide [extracellular] | several | - | - | -
transport of 13-cis-retinoate (cytosol to endoplasmic reticulum) | 13-cis-retinoate [cytosol] => 13-cis-retinoate [endoplasmic reticulum] | several | - | - | -
transport of 13-cis-retinoyl-glucuronide (endoplasmic reticulum to cytosol) | 13-cis-retinoyl-glucuronide [endoplasmic reticulum] => 13-cis-retinoyl-glucuronide [cytosol] | several | - | - | -
transport of 13-cis-retinoyl-glucuronide (cytosol to extracellular) | 13-cis-retinoyl-glucuronide [cytosol] => 13-cis-retinoyl-glucuronide [extracellular] | several | - | - | -
transport of testosterone glucuronide (cytosol to endoplasmic reticulum) | testosterone glucuronide [cytosol] <=> testosterone glucuronide [endoplasmic reticulum] | several | - | - | -
transport of thromboxane A2 (cytosol to endoplasmic reticulum) | thromboxane A2 [cytosol] <=> thromboxane A2 [endoplasmic reticulum] | several | - | - | -
transport of 4-hydroxy-17beta-estradiol (cytosol to endoplasmic reticulum) | 4-hydroxy-17beta-estradiol [cytosol] <=> 4-hydroxy-17beta-estradiol [endoplasmic reticulum] | several | - | - | -
transport of mannose (endoplasmic reticulum to cytosol) | mannose [endoplasmic reticulum] => mannose [cytosol] | several | - | - | -
transport of methanol (cytosol to endoplasmic reticulum) | methanol [cytosol] <=> methanol [endoplasmic reticulum] | several | - | - | -
transport of 1,2-diacylglycerol-LD-PE pool (endoplasmic reticulum to cytosol) | 1,2-diacylglycerol-LD-PE pool [endoplasmic reticulum] => 1,2-diacylglycerol-LD-PE pool [cytosol] | several | - | - | -
transport of LacCer pool (endoplasmic reticulum to cytosol) | LacCer pool [endoplasmic reticulum] <=> LacCer pool [cytosol] | several | - | - | -
transport of LacCer pool (cytosol to extracellular) | LacCer pool [cytosol] <=> LacCer pool [extracellular] | several | - | - | -
transport of LacCer pool (cytosol to lysosome) | LacCer pool [cytosol] <=> LacCer pool [lysosome] | several | - | - | -
transport of LacCer pool (cytosol to Golgi apparatus) | LacCer pool [cytosol] <=> LacCer pool [Golgi apparatus] | several | - | - | -
transport of GSSG (endoplasmic reticulum to cytosol) | GSSG [endoplasmic reticulum] <=> GSSG [cytosol] | several | - | - | -
Oxidized Glutathione Irreversible Active Transport (Rbc) | ATP [cytosol] + GSSG [cytosol] + H2O [cytosol] => ADP [cytosol] + GSSG [extracellular] + H+ [cytosol] + Pi [cytosol] | several | - | - | 21749716
transport of gpi_sig (endoplasmic reticulum to cytosol) | gpi_sig [endoplasmic reticulum] <=> gpi_sig [cytosol] | several | - | - | -

Subsystem: Transport reactions